Complex: GARP tethering complex, Vps50 variant
Organism: Drosophila melanogaster
Complex Portal accession: CPX-2788
Also called: GARP II complex; Glycomplexcoprotein A repetitions predominant complex; Golgi-associated retrograde protein complex II

Tethering complex required for retrograde traffic from both the early and late endosomes to the Golgi during vesicle trafficking. Links the vesicle through differential SNARE interactions to the Golgi, leading to membrane fusion between late Golgi and endosomal vesicles.

Gene Ontology: GARP complex (GO:0000938); endocytic recycling (GO:0032456); retrograde transport, endosome to Golgi (GO:0042147)

Components:
Vps50 (UniProt A1ZAY8)
Vps51 (Vacuolar protein sorting-associated protein 51 homolog, UniProt Q8MSY4)
scat (Vacuolar protein sorting-associated protein 54, UniProt Q9VLC0)
Vps53 (UniProt Q9VQY8)

Evidence: biological system reconstruction evidence based on inference from background scientific knowledge used in manual assertion (ECO:0005547)
References: PMID 25795912, PMID 25486452, PMID 25453831